Data on one enzyme class from the literature (BRENDA) (part 10 of 18)
Reaction: release of a C-terminal dipeptide, oligopeptide-/-Xaa-Yaa, when Xaa is not Pro, and Yaa is neither Asp nor Glu. Thus, conversion of angiotensin I to angiotensin II, with increase in vasoconstrictor activity, but no action on angiotensin II
Natural substrates and products in Oryctolagus cuniculus: primary enzyme that is involved in the degradation of Tyr-Gly-Gly-Phe-Met-Arg-Gly-Leu in brain [Norman 1985]; angiotensin I + H2O -> angiotensin II + L-His-L-Leu [Lam 2008, Wang 2008a, Wang 2008b, Cinq-Mars 2008, Rizzello 2008, Saiga 2008, Maekinen 2008, Wu 2008, Majumder 2009, Hyun 2009, Pentzien 2008, Fu 2017]; angiotensin I + H2O -> angiotensin II + His-Leu (angiotensin II is a vasoconstrictor that raises blood pressure and is formed from angiotensin I by the angiotensin I converting enzyme in the reninangiotensin system) [Fida 2009]; bradykinin + H2O -> ? (inactivation) [Fida 2009]; angiotensin I + H2O -> angiotensin II + His-Leu [An 2010]
Substrates and products in Oryctolagus cuniculus: angiotensin I + H2O -> angiotensin II + His-Leu (about 5% of the activity with hippury-Lys-Leu) [Soffer 1976]; bradykinin + H2O -> Phe-Arg + Ser-Pro + Arg-Pro-Pro-Gly-Phe (about 3.5% of the activity with hippury-Lys-Leu) [Soffer 1976]; hippuryl-Lys-Leu + H2O -> hippuric acid + Lys-Leu [Soffer 1976]; hippuryl-His-Leu + H2O -> hippuric acid + His-Leu [Ondetti 1982, Cheung 1973, Soffer 1983, El-Dorry 1982, Nishimura 1976, Das 1975, Nakagomi 2000, Ono 2006, Je 2004, Lo 2005, Actis-Goretta 2006, Saiga 2006, Losacco 2007, Megias 2006, Zhu 2007, Qian 2007, Pyo 2007, Ramchandran 2008, Hayashi 2007, Yu 2006, Geng 2010, Lee 2009, Wu 2009, An 2010, Cheung 2009]; hippuryl-His-Leu + H2O -> hippuric acid + His-Leu [Kwon 2010, Geng 2009]; angiotensin I + H2O -> angiotensin II + His-Leu [Cheung 1973, Soffer 1983, El-Dorry 1982, Nishimura 1976, Das 1975, Nagamori 1991]; Tyr-Gly-Gly-Phe-Met-Arg-Gly-Leu + H2O -> Tyr-Gly-Gly-Phe-Met-Arg + Gly-Leu [Norman 1985]; acetyl-His-Pro-(NO2)Phe-His-Leu + H2O -> acetyl-His-Pro-(NO2)Phe + His-Leu [Massey 1976]; Asn-Arg-Val-Tyr-Ile-His-Pro-(NO2)Phe-His-Leu + H2O -> Asn-Arg-Val-Tyr-Ile-His-Pro-(NO2)Phe + His-Leu [Massey 1976]; benzyloxycarbonyl-(NO2)Phe-His-Leu + H2O -> benzyloxycarbonyl-(NO2)Phe + His-Leu [Massey 1976]; Gly-Ile-His-Pro-(NO2)Phe-His-Leu + H2O -> Gly-Ile-His-Pro-(NO2)Phe + His-Leu [Massey 1976]; Gly-Pro-(NO2)Phe-His-Leu + H2O -> Gly-Pro-(NO2)Phe + His-Leu [Massey 1976]; His-Pro-(NO2)Phe-His-Leu + H2O -> His-Pro-(NO2)Phe + His-Leu [Massey 1976]; Pro-(NO2)Phe-His-Leu + H2O -> Pro-(NO2)Phe + His-Leu [Massey 1976]; Tyr-Ile-His-Pro-(NO2)Phe-His-Leu + H2O -> Tyr-Ile-His-Pro-(NO2)Phe + His-Leu [Massey 1976]; furanacryloyl-L-Phe-Gly-Gly + H2O -> furanacryloyl-L-Phe + Gly-Gly [Bull 1985]; bradykinin + H2O -> Phe-Arg + Ser-Pro + Arg-Pro-Pro-Gly-Phe [El-Dorry 1982]; bradykinin + H2O -> Phe-Arg + Ser-Pro + Arg-Pro-Pro-Gly-Phe (product: Phe-Arg + Ser-Pro -Arg-Pro-Pro-Gly-Phe) [Das 1975]; N-(3-(2-furyl)acryloyl)-Phe-Ala-Gly + H2O -> 2-furylacrylic acid + Phe-Ala-Gly [Actis-Goretta 2003]; N-hippuryl-His-Leu + H2O -> hippuric acid + His-Leu [Actis-Goretta 2003, Van Dyck 2003b]; N-(3-(2-furyl)acryloyl)-L-Phe-Gly-Gly + H2O -> N-(3-(2-furyl)acrylic acid) + Phe-Gly-Gly [Fruitier-Arnaudin 2002]; N-[3-(2-furyl)acryloyl]-Phe-Gly-Gly + H2O -> N-[3-(2-furyl)acryloyl]-Phe + Gly-Gly [Huang 2006]; angiotensin I + H2O -> angiotensin II + His-Leu (the effect on angiotensin I containing the paramagnetic 2,2,6,6-tetramethylpiperidine-1-oxyl-4-amino-4-carboxylic acid (TOAC) at positions 1, 3, 8, and 9 is studied. TOAC1-Ang I and TOAC3-Ang I are cleaved by ACE. TOAC8-Ang I and TOAC9-Ang I are not cleaved) [de Deus Teixeira 2007]
Substrates and products in Oryctolagus cuniculus: TOAC1-angiotensin I + H2O -> ? [de Deus Teixeira 2007]; TOAC3-angiotensin I + H2O -> ? [de Deus Teixeira 2007]; N-hippuryl-His-Leu + H2O -> N-hippuric acid + His-Leu [Parris 2008]; 2-furanacryloyl-1-Phe-Gly-Gly + H2O -> ? [Jiang 2007]; 3-hydroxybutyrylglycyl-glycyl-glycine + H2O -> 3-hydroxybutyrylglycine + Gly-Gly [Lam 2008]; hippuryl-L-His-L-Leu + H2O -> hippuric acid + L-His-L-Leu [Wang 2008b, Cinq-Mars 2008, Rizzello 2008, Saiga 2008, Maekinen 2008, Wu 2008, Majumder 2009, Pentzien 2008, Al Shukor 2013]; N-[3-(2-furyl)acryloyl]-L-Phe-Gly-Gly + H2O -> 2-furylacrylic acid + L-Phe-Gly-Gly [Hyun 2009]; ACE structure-activity relationship, overview [Geng 2010]; dansyltriglycine + H2O -> ? [Bonesi 2010]; angiotensin I + H2O -> angiotensin II + His-Leu (i.e. DRVYIHPFHL; product: i.e. DRVYIHPF) [Fida 2009]; bradykinin + H2O -> ? [Fida 2009]; N-[3-(2-furyl)acryloyl]-L-phenylalanyl-glycyl-glycine + H2O -> ? [Ojeda 2010]; 3-hydroxybutyrylglycyl-glycyl-glycine + H2O -> 3-hydroxybutyrylglycine + Gly-Gly (synthetic substrate for use in an spectrophotometric assay of ACE inhibitory activity, method development involving automation of the measurement with immobilized aminoacylase and 3-hydroxybutyrate dehydrogenase, optimization, detailed overview. Application to the screening of ACE inhibitors) [Lam 2009]
Metals and ions in Oryctolagus cuniculus: Zinc (contains approximately one molar equivalent of bound zinc) [Soffer 1976]; Zinc (contains 0.8 gatom of zinc per mol of enzyme) [Ondetti 1982]; Zinc (contains zinc) [Pantoliano 1984, Nagamori 1991]; NaCl (activates) [El-Dorry 1982, Ojeda 2010]; Zinc (contains approximately 1 gatom of zinc per mol of enzyme) [Das 1975]; Zn2+ [Geng 2010]
Activators (+) in Oryctolagus cuniculus: Cl- (activates) [Cheung 1973]; Cl- (required) [Das 1975]; Cl- [Nagamori 1991]
Inhibitors (-) in Oryctolagus cuniculus: Acetyl-Ala-Ala-Ala (hydrolysis of hippuryl-His-Leu) [Soffer 1976]; Acetyl-Ala-Ala-Ala-Ala (hydrolysis of hippuryl-His-Leu) [Soffer 1976]; Ala-Ala (hydrolysis of hippuryl-His-Leu) [Soffer 1976]; Ala-Ala-Ala (hydrolysis of hippuryl-His-Leu) [Soffer 1976]; Ala-Ala-Ala-Ala (hydrolysis of hippuryl-His-Leu) [Soffer 1976]; angiotensin II (hydrolysis of hippuryl-His-Leu) [Soffer 1976]; Arg-Ala (hydrolysis of hippuryl-His-Leu) [Soffer 1976]; Arg-Pro-Pro (hydrolysis of hippuryl-His-Leu) [Soffer 1976]; Arg-Pro-Pro-Gly-Phe-Ser-Pro-Phe-Arg (hydrolysis of hippuryl-His-Leu) [Soffer 1976]; Asp-Ala (hydrolysis of hippuryl-His-Leu) [Soffer 1976]; His-Leu (hydrolysis of hippuryl-His-Leu) [Soffer 1976]; Leu-Ala (hydrolysis of hippuryl-His-Leu) [Soffer 1976]; Lys-Ala (hydrolysis of hippuryl-His-Leu) [Soffer 1976]; Phe-Arg (hydrolysis of hippuryl-His-Leu) [Soffer 1976]; Pyr-Asn-Trp-Pro-Arg-Pro-Gln-Ile-Pro-Pro (hydrolysis of hippuryl-His-Leu) [Soffer 1976]; Pyr-Asn-Trp-Pro-His-Pro-Gln-Ile-Pro-Pro (hydrolysis of hippuryl-His-Leu) [Soffer 1976]; Pyr-Gly-Gly-Trp-Pro-Arg-Pro-Gly-Pro-Glu-Ile-Pro-Pro (hydrolysis of hippuryl-His-Leu) [Soffer 1976]; Pyr-Gly-Leu-Pro-Pro-Arg-Pro-Lys-Ile-Pro-Pro (hydrolysis of hippuryl-His-Leu) [Soffer 1976]; Pyr-Gly-Leu-Pro-Pro-Gly-Pro-Pro-Ile-Pro-Pro (hydrolysis of hippuryl-His-Leu) [Soffer 1976]; Pyr-Lys-Trp-Ala-Pro (i.e. venom bradykinin-potentiating peptide V-3A, hydrolysis of hippuryl-His-Leu) [Soffer 1976]; Pyr-Ser-Trp-Pro-Asn-Ile-Pro-Pro (hydrolysis of hippuryl-His-Leu) [Soffer 1976]; Pyr-Trp-Pro-Arg-Pro-Gln-Ile-Pro-Pro (hydrolysis of hippuryl-His-Leu) [Soffer 1976]; Pyr-Trp-Pro-Arg-Pro-Thr-Pro-Gln-Ile-Pro-Pro (hydrolysis of hippuryl-His-Leu) [Soffer 1976]; Ser-Pro (hydrolysis of hippuryl-His-Leu) [Soffer 1976]; Tyr-Ala (hydrolysis of hippuryl-His-Leu) [Soffer 1976]; design and properties of N-carboxyalkyldipeptide inhibitors [Patchett 1985]; Pyr-Lys-Trp-Ala-Pro (mixed type inhibition) [Cheung 1973]; Pyr-Trp-Pro-Arg-Pro-Gln-Ile-Pro (i.e. SQ20881, competitive with angiotensin I and hippuryl-L-His-L-Leu) [Cheung 1973]; Pyr-Trp-Pro-Arg-Pro-Gln-Ile-Pro-Pro (i.e. SQ20858, competitive with angiotensin I and hippuryl-L-His-L-Leu) [Cheung 1973]; snake venom peptide (of Bothrops jararaca) [Cheung 1973]; 1-Fluoro-2,4-dinitrobenzene (1 mM, 31% inhibition) [Deddish 1996]; captopril [Deddish 1996, Bush 1984a, El-Dorry 1982, Huang 2006, Loizzo 2007, Lam 2008, Wang 2008b, Geng 2010, Kwon 2010]; ramiprilat [Deddish 1996]; muracein A (and SQ 28,370, the reduction product of muracein A) [Bush 1984a]
Inhibitors (-) in Oryctolagus cuniculus: muracein B (less potent inhibitor) [Bush 1984a]; muracein C (less potent inhibitor) [Bush 1984a]; Teprotide [Bush 1984a]; 3,6-Dihydroxy-1-phenazinecarboxylic acid (i.e. phenacein, competitive, reversed by Zn2+, isolated from a member of Streptomyces tanashiensis-zaomyceticus) [Bush 1984b]; Pro-Thr-His-Ile-Lys-Trp-Gly-Asp (inhibitor is isolated from tuna muscle) [Kohama 1988]; EDTA [Massey 1976, El-Dorry 1982, Das 1975]; lisinopril [Bull 1985, Van Dyck 2003a, Lam 2008, Ojeda 2010]; N-alpha-[1-(S)-carboxy-3-phenylpropyl]-L-Lys-L-Pro [El-Dorry 1982]; Bothrops bradykinin potentiating peptides [Das 1975]; Peptide inhibitors [Das 1975]; Ala-Leu-Pro-His-Ala [Yokoyama 1992]; Asp-Tyr-Gly-Leu-Tyr-Pro [Yokoyama 1992]; Ile-Lys-Pro [Yokoyama 1992]; Ile-Lys-Pro-Leu-Asn-Tyr [Yokoyama 1992]; Ile-Trp [Yokoyama 1992]; Ile-Trp-His-His-Thr [Yokoyama 1992]; Ile-Tyr [Yokoyama 1992]; Ile-Val-Gly-Arg-Pro-Arg-His-Gln-Gly [Yokoyama 1992]; Leu-Lys-Pro [Yokoyama 1992]; Leu-Lys-Pro-Asn-Met [Yokoyama 1992]; Leu-Tyr-Pro [Yokoyama 1992]; Phe-Gly-Pro [Yokoyama 1992]; Thermolysin (extract of dried bonito) [Yokoyama 1992]; Leu-Ile-Tyr (i.e. acein-2, isolated from tryptic hydrolysate of human plasma, non-competitive inhibitor, IC50: 0.00082 mM.) [Nakagomi 2000]; catechin (IC50: 1.593 mM, competitive) [Actis-Goretta 2003]; epicatechin (IC50: 1.781 mM, competitive) [Actis-Goretta 2003]; epicatechin dimer (IC50: 0.267 mM, competitive) [Actis-Goretta 2003]; epicatechin hexamer (IC50: 0.01 mM, competitive) [Actis-Goretta 2003]; epicatechin pentamer (IC50: 0.025 mM, competitive) [Actis-Goretta 2003]; epicatechin tetramer (IC50: 0.012 mM, competitive) [Actis-Goretta 2003]; epicatechin trimer (IC50: 0.126 mM, competitive) [Actis-Goretta 2003]; benazeprilat [Van Dyck 2003a]; captopril (inhibition study by capillary electrophoresis) [Van Dyck 2003a]; perindoprilat [Van Dyck 2003a]; quinaprilat [Van Dyck 2003a]; angiotensin IV (IC50: 0.07 mM) [Fruitier-Arnaudin 2002]; LVVYPWTQRF [Fruitier-Arnaudin 2002]; VVYPWTQRF [Fruitier-Arnaudin 2002]; Ala-Trp (IC50: 0.0064 mM, non-competitive) [Ono 2006]; Ile-Trp (IC50: 0.0047 mM, non-competitive) [Ono 2006]; Leu-Phe (IC50: 0.3832 mM, competitive) [Ono 2006]; Leu-Trp (IC50: 0.0174 mM, non-competitive) [Ono 2006]; Met-Trp (IC50: 0.0098 mM, non-competitive) [Ono 2006]; Phe-Leu (IC50: 0.0136 mM, non-competitive) [Ono 2006]; Trp-Ala (IC50: 0.2773 mM, competitive) [Ono 2006]; Trp-Leu (IC50: 0.0341 mM, non-competitive) [Ono 2006]; Trp-Met (IC50: 0.0986 mM, competitive) [Ono 2006]
Inhibitors (-) in Oryctolagus cuniculus: Trp-Val (IC50: 0.5005 mM, competitive) [Ono 2006]; Val-Trp (IC50: 0.0025 mM, uncompetitive) [Ono 2006]; inhibitory peptide from Alaska pollack (Theragra chalcogramma) frame protein hydrolysate [Je 2004]; Phe-Gly-Ala-Ser-Thr-Arg-Gly-Ala (IC50: 0.0147 mM, noncompetitive) [Je 2004]; inhibitory peptides from in vitro pepsin-pancreatin digestion of soy protein [Lo 2005]; (+)-catechin (IC50: about 1.6 mM) [Actis-Goretta 2006]; (-)-epicatechin (IC50: about 1.7 mM) [Actis-Goretta 2006]; caffeic acid (IC50: about 1.7 mM) [Actis-Goretta 2006]; chlorogenic acid (IC50: about 1.8 mM) [Actis-Goretta 2006]; epigallocatechin (IC50: about 0.3 mM) [Actis-Goretta 2006]; flavanol (flavanols either isolated or present in foods can inhibit enzyme activity) [Actis-Goretta 2006]; gallic acid (IC50 : about 1.7 mM) [Actis-Goretta 2006]; kaempferol (IC50: about 1.2 mM) [Actis-Goretta 2006]; quercetin (IC50: about 2.0 mM) [Actis-Goretta 2006]; resveratrol (IC50: about 1.6 mM) [Actis-Goretta 2006]; Gly-Phe-Hyp-Gly-Thr-Hyp-Gly-Leu-Hyp-Gly-Phe (IC50: 0.026 mM. Inhibitory peptide derived from chicken breast muscle) [Saiga 2006]; Hyp-Gly-Leu-Hyp-Gly-Phe (0.01 mM) [Saiga 2006]; Hyp-Gly-Phe (IC50: 0.433 mM) [Saiga 2006]; Hyp-Gly-Thr-Hyp-Gly-Leu-Hyp-Gly-Phe (0.019 mM) [Saiga 2006]; Phe-Hyp-Gly (IC50: 0.171 mM) [Saiga 2006]; Phe-Hyp-Gly-Thr-Hyp-Gly (0.406 mM) [Saiga 2006]; Phe-Hyp-Gly-Thr-Hyp-Gly-Leu-Hyp-Gly (25 mM) [Saiga 2006]; (2S)-1-((3S)-3-amino-3-carboxypropyl)azetidine-2-carboxylic acid (IC50: 0.0033 mM) [Aoyagi 2006]; 2''-hydroxynicotianamide (angiotensin-I converting enzyme inhibitor from buckwheat (Fagopyrum esculentum Moench) flour, IC50: 0.00008 mM) [Aoyagi 2006]; mugineic acid (IC50: 0.00028 mM) [Aoyagi 2006]; nicotianamine (IC50: 0.000085 mM) [Aoyagi 2006]; HERDPTHIKWGD (IC50: about 0.008 mM. Production kinetics of angiotensin-I converting enzyme inhibitory peptides from bonito meat in artificial gastric juice) [Hasan 2006]; PTHIKWGD (IC50: about 0.008 mM. Production kinetics of angiotensin-I converting enzyme inhibitory peptides from bonito meat in artificial gastric juice) [Hasan 2006]; DKIHPF [Losacco 2007]; NIPPLTQTPV [Losacco 2007]; SLVYPFPGPI [Losacco 2007]; the purified mucilage of storage roots (Ipomoea batatas (L.) Lam. Tainong 57) exhibits dose-dependent ACE inhibitory activity in vitro. The mucilage acted as a mixed type inhibitor toward ACE with an IC50 of 0.3645 mg/ml [Huang 2006]; plant extract (of Brazilian plants: Calophyllum brasiliense, Combretum fruticosum, Leea rubra, Phoenix roebelinii and Terminalia catappa) [Braga 2007]
Inhibitors (-) in Oryctolagus cuniculus: the immobilized enzyme is used to purify inhibitory peptides from sunflower [Megias 2006]; peptides (purified from sunflower hydrolysate) [Megias 2006]; melanoidin (melanoidins obtained from coffee (three roasting degrees), beer, and sweet-wine show in-vitro angiotensin-converting enzyme-inhibitory activity. The activity in coffee melanoidinsis significantly higher at more severe heating conditions) [Rufian-Henares 2007]; Ala-Phe [Zhu 2007]; simultaneous determination of angiotensin I-converting enzyme inhibitory peptides in tryptic casein hydrolysate by high-performance liquid chromatography combined with a replicate heart-cut column-switching technique [Zhu 2007]; Trp-Tyr [Zhu 2007]; Tyr-Pro [Zhu 2007]; inhibitory peptide is isolated from tuna dark muscle hydrolysate prepared by alcalase, neutrase, pepsin, papain, alpha-chymotrypsin, and trypsin, respectively. Among hydrolysates, the pepsin-derived hydrolysate exhibited the highest ACE I inhibitory activity versus those of other enzyme hydrolysates. The structure of the peptide is identified to be Trp-Pro-Glu-Ala-Ala-Glu-Leu-Met-Met-Glu-Val-Asp-Pro [Qian 2007]; Trp-Pro-Glu-Ala-Ala-Glu-Leu-Met-Met-Glu-Val-Asp-Pro (noncompetitive inhibitor) [Qian 2007]; peptide (more angiotensin I converting enzyme-inhibitory peptides are present in hydrolyzed wet-milled corn germ compared to hydrolyzed dry-milled germ) [Parris 2008]; FLPYPYY [Jiang 2007]; LPQNIPPL [Jiang 2007]; LPYPYY [Jiang 2007]; yak milk casein could be a resource to generate antihypertensive peptides [Jiang 2007]; SKVLPVPQK [Jiang 2007]; YQKFPQY [Jiang 2007]; Monascus-fermented soybean extract (butanol, ethyl acetate, 50% ethanol-soluble extract and water-soluble extract) [Pyo 2007]; trichloroacetic acid filtrates of lactic acid bacteria (Lactobacillus casei 2607, Lactobacillus casei 15286, Lactobacillus acidophilus 4461, Lactobacillus acidophilus 33200, Streptococcus thermophilus 1275, Streptococcus thermophilus 285, Lactobacillus delbrueckii ssp. bulgaricus 1092, Lactobacillus delbrueckii ssp. bulgaricus 1368, Bifidobacterium longum 5022) show inhibitory activity [Ramchandran 2008]; GQGGP (extraction and characterization of an ACE inhibitor from the fruiting body of Pholiota adiposa ASI 24012, which can be used as an antihypertensive drug) [Koo 2006]; nicotianamine (mixed inhibition. The preferential inhibition of circulating and tissue angiotensin I-converting enzyme by nicotianamine can contribute to the suppression of hypertension) [Hayashi 2007]
Inhibitors (-) in Oryctolagus cuniculus: LGFPTTKTYFPHF [Yu 2006]; isolation and characterization of angiotensin I-converting enzyme inhibitory peptides derived from porcine hemoglobin. IC50-vlue for pepsin is 1.19 mg/ml, IC50-value for trypsin is 8.79 mg/ml, IC50-value for papain is 2.21 mg/ml [Yu 2006]; papain [Yu 2006]; Pepsin [Yu 2006]; Trypsin [Yu 2006]; VVYPWT [Yu 2006]; ethyl caffeate (0.01 mg/ml, 32.4% inhibition) [Li 2007]; EtOAc extract of Rabdosia coetsa (angiotensin-converting enzyme inhibitory activity) [Li 2007]; methyl rosmarinate (0.01 mg/ml, 39.5% inhibition) [Li 2007]; rosmarinic acid (0.01 mg/ml, 55.2% inhibition) [Li 2007]; apigenin [Loizzo 2007, Al Shukor 2013]; kaempferol-3-O-alpha-L-arabinopyranoside [Loizzo 2007]; kaempferol-3-O-beta-D-galactopyranoside [Loizzo 2007]; luteolin [Loizzo 2007]; luteolin-7-O-beta-D-glucopyranoside [Loizzo 2007]; quercetin-3-O-alpha-L-arabinopyranoside [Loizzo 2007]; L-Val-L-Tyr [Lam 2008, Pentzien 2008]; Tokuho A [Lam 2008]; Tokuho B [Lam 2008]; Tokuho C [Lam 2008]; Gly-L-Thr-Gly [Wang 2008a]; L-Asp-L-Pro [Wang 2008a]; L-Ser-L-Thr [Wang 2008a]; acidic protease (about 80% ACE inhibitory) [Wang 2008b]; alcalase (about 20% ACE inhibitory) [Wang 2008b]; flavourzyme (about 20% ACE inhibitory) [Wang 2008b]; neutrase (about 70% ACE inhibitory) [Wang 2008b]; Pepsin (about 60% ACE inhibitory) [Wang 2008b]; Trypsin (about 10% ACE inhibitory) [Wang 2008b]; pacific hake (Merluccius productus) fillet hydrolysate demonstrates in vitro ACE-inhibitory activity (IC50 0.165 mg/ml), which is enhanced by ultrafiltration through a 10 kDa molecular weight cutoff membrane (IC50 0.044 mg/ml), PeptACE peptides and the unfractionated pacific hake (Merluccius productus) fillet hydrolysate show significantly greater ACE inhibitory activity (i.e., significantly lower IC50 values) after simulated gastrointestinal digestion and may therefore be considered as prodrug type inhibitors [Cinq-Mars 2008]; DIIIPD [Rizzello 2008]; DPVAPLQRSGPE [Rizzello 2008]; DPVAPLQRSGPEI [Rizzello 2008]; DPVAPLQRSGPEIP [Rizzello 2008]; ELEIVMASPP [Rizzello 2008]; PRSGNVGESGL [Rizzello 2008]; PRSGNVGESGLID [Rizzello 2008]; PVAPLPRKGS [Rizzello 2008]; PVAPLQRSGPE [Rizzello 2008]; PVAPQLSRGLL [Rizzello 2008]; QILLPRPGQAA [Rizzello 2008]; SFTAGARTFNFDENPCDYFQGGKIKAT [Rizzello 2008]; VAPSRPTPR [Rizzello 2008]; Gly-L-Ala-Hyp-Gly-L-Leu-Hyp-Gly-L-Pro (highest ACE-inhibitory activity) [Saiga 2008]; Gly-L-Ala-Hyp-Gly-L-Pro-L-Ala-Gly-L-Pro-Gly-Gly-L-Ile-Hyp-Gly-L-Glu-L-Arg-Gly [Saiga 2008]

Enzyme: EC 3.4.15.1: peptidyl-dipeptidase A.
Protein in Oryctolagus cuniculus: studied in [Soffer 1976, Patchett 1985, Ondetti 1982, Cheung 1973, Deddish 1996, Bush 1984a, Bush 1984b, Kohama 1988, Ikemoto 1989, Pantoliano 1984, Soffer 1983, Norman 1985, Massey 1976, Bull 1985, El-Dorry 1982, Nishimura 1976, Das 1975, Roy 1988, Yokoyama 1992, Nagamori 1991, Nakagomi 2000, Actis-Goretta 2003, Van Dyck 2003a, Van Dyck 2003b, Fruitier-Arnaudin 2002]; studied in [Ono 2006, Je 2004, Lo 2005, Actis-Goretta 2006, Saiga 2006, Aoyagi 2006, Hasan 2006, Losacco 2007, Huang 2006, de Deus Teixeira 2007, Braga 2007, Megias 2006, Rufian-Henares 2007, Zhu 2007, Qian 2007, Parris 2008, Jiang 2007, Pyo 2007, Ramchandran 2008, Koo 2006, Hayashi 2007, Yu 2006, Li 2007, Loizzo 2007, Lam 2008]; studied in [Wang 2008a, Wang 2008b, Cinq-Mars 2008, Rizzello 2008, Saiga 2008, Maekinen 2008, Wu 2008, Majumder 2009, Hyun 2009, Pentzien 2008, Geng 2010, Bonesi 2010, Lee 2009, Wu 2009, Fida 2009, An 2010, Guang 2009a, Cheung 2009, Kwon 2010, Ojeda 2010, Geng 2009, Lam 2009, Al Shukor 2013]; expressed in a mouse epithelial cell line or in HeLa cells permanently transfected with gACE expression vector [Chattopadhyay 2005]; New Zealand white rabbits [Sharma 2010]; ACE (P12822) [Fu 2017]

References:
[Soffer 1976] Soffer, R.L. Angiotensin-converting enzyme and the regulation of vasoactive peptides (1976), Annu. Rev. Biochem., 45, 73-94.
[Patchett 1985] Patchett, A.A.; Cordes, E.H. The design and properties of N-carboxyalkyldipeptide inhibitors of angiotensin-converting enzyme (1985), Adv. Enzymol. Relat. Areas Mol. Biol., 57, 1-84.
[Ondetti 1982] Ondetti, M.A.; Cushman, D.W. Enzymes of the renin-angiotensin system and their inhibitors (1982), Annu. Rev. Biochem., 51, 283-308.
[Cheung 1973] Cheung, H.S.; Cushman, D.W. Inhibition of homogeneous angiotensin-converting enzyme of rabbit lung by synthetic venom peptides of Bothrops jararaca (1973), Biochim. Biophys. Acta, 293, 451-463.
[Deddish 1996] Deddish, P.A.; Wang, L.X.; Jackman, H.L.; Michel, B.; Wang, J.; Skidgel, R.A.; Erdös, E.G. Single-domain angiotensin I converting enzyme (kininase II): characterization and properties (1996), J. Pharmacol. Exp. Ther., 279, 1582-1589.
[Bush 1984a] Bush, K.; Henry, P.R.; Slusarchyk, D.S. Muraceins--muramyl peptides produced by Nocardia orientalis as angiotensin-converting enzyme inhibitors. I. Taxonomy, fermentation and biological properties (1984), J. Antibiot., 37, 330-335.
[Bush 1984b] Bush, K.; Henry, P.R.; Souser-Woehleke, M.; Trejo, W.H.; Slusarchyk, D.S. Phenacein--an angiotensin-converting enzyme inhibitor produced by a streptomycete. I. Taxonomy, fermentation and biological properties (1984), J. Antibiot., 37, 1308-1312.
[Kohama 1988] Kohama, Y.; Matsumoto, S.; Oka, H.; Teramoto, T.; Okabe, M.; Mimura, T. Isolation of angiotensin-converting enzyme inhibitor from tuna muscle (1988), Biochem. Biophys. Res. Commun., 155, 332-337.
[Ikemoto 1989] Ikemoto, F.; Song, G.B.; Tominaga, M.; Yamamoto, K. Endogenous inhibitor of angiotensin converting enzyme in the rat heart (1989), Biochem. Biophys. Res. Commun., 159, 1093-1099.
[Pantoliano 1984] Pantoliano, M.W.; Holmquist, B.; Riordan, J.F. Affinity chromatographic purification of angiotensin converting enzyme (1984), Biochemistry, 23, 1037-1042.
[Soffer 1983] Soffer, R.L.; El-Dorry, H.A. Angiotensin-converting enzyme: immunologic, structural, and developmental aspects (1983), Fed. Proc., 42, 2735-2739.
[Norman 1985] Norman, J.A.; Chang, J.Y. Proteolytic conversion of [Met]enkephalin-Arg6-Gly7-Leu8 by brain synaptic membranes. Characterization of formed peptides and mechanism of proteolysis (1985), J. Biol. Chem., 260, 2653-2656.
[Massey 1976] Massey, T.H.; Fessler, D.C. Substrate binding properties of converting enzyme using a series of p-nitrophenylalanyl derivatives of angiotensin I (1976), Biochemistry, 15, 4906-4912.
[Bull 1985] Bull, H.G.; Thornberry, N.A.; Cordes, E.H. Purification of angiotensin-converting enzyme from rabbit lung and human plasma by affinity chromatography (1985), J. Biol. Chem., 260, 2963-2972.
[El-Dorry 1982] El-Dorry, H.A.; Bull, H.G.; Iwata, K.; Thornberry, N.A.; Cordes, E.H.; Soffer, R.L. Molecular and catalytic properties of rabbit testicular dipeptidyl carboxypeptidase (1982), J. Biol. Chem., 257, 14128-14133.
[Nishimura 1976] Nishimura, K.; Hiwada, K.; Ueda, E.; Kokubu, T. Solubilization of angiotensin I-coverting enzyme from rabbit lung using trypsin treatment (1976), Biochim. Biophys. Acta, 452, 144-150.
[Das 1975] Das, M.; Soffer, R.L. Pulmonary angiotensin-converting enzyme. Structural and catalytic properties (1975), J. Biol. Chem., 250, 6762-6768.
[Roy 1988] Roy, S.N.; Kusari, J.; Soffer, R.L.; Lai, C.Y.; Sen, G.C. Isolation of cDNA clones of rabbit angiotensin converting enzyme: identification of two distinct mRNAs for the pulmonary and the testicular isozymes (1988), Biochem. Biophys. Res. Commun., 155, 678-684.
[Yokoyama 1992] Yokoyama, K.; Chiba, H.; Yoshikawa, M. Peptide inhibitors for angiotensin I-converting enzyme from thermolysin digest of dried bonito (1992), Biosci. Biotechnol. Biochem., 56, 1541-1545.
[Nagamori 1991] Nagamori, Y.; Kusaka, K.; Fujishima, N.; Okada, S. Enzymatic properties of dipeptidyl carboxypeptidase from Bacillus pumilus (1991), Agric. Biol. Chem., 55, 1695-1699.
[Nakagomi 2000] Nakagomi, K.; Yamada, R.; Ebisu, H.; Sadakane, Y.; Akizawa, T.; Tanimura, T. Isolation of acein-2, a novel angiotensin-I-converting enzyme inhibitory peptide derived from a tryptic hydrolysate of human plasma (2000), FEBS Lett., 467, 235-238.
[Actis-Goretta 2003] Actis-Goretta, L.; Ottaviani, J.I.; Keen, C.L.; Fraga, C.G. Inhibition of angiotensin converting enzyme (ACE) activity by flavan-3-ols and procyanidins (2003), FEBS Lett., 555, 597-600.
[Van Dyck 2003a] Van Dyck, S.; Novakova, S.; Van Schepdael, A.; Hoogmartens, J. Inhibition study of angiotensin converting enzyme by capillary electrophoresis after enzymatic reaction at capillary inlet (2003), J. Chromatogr. A, 1013, 149-156.
[Van Dyck 2003b] Van Dyck, S.; Vissers, S.; Van Schepdael, A.; Hoogmartens, J. Kinetic study of angiotensin converting enzyme activity by capillary electrophoresis after in-line reaction at the capillary inlet (2003), J. Chromatogr. A, 986, 303-311.
[Fruitier-Arnaudin 2002] Fruitier-Arnaudin, I.; Cohen, M.; Bordenave, S.; Sannier, F.; Piot, J.M. Comparative effects of angiotensin IV and two hemorphins on angiotensin-converting enzyme activity (2002), Peptides, 23, 1465-1470.
[Ono 2006] Ono, S.; Hosokawa, M.; Miyashita, K.; Takahashi, K. Inhibition properties of dipeptides from salmon muscle hydrolysate on angiotensin I-converting enzyme (2006), Int. J. Food Sci. Technol., 41, 383-386.
[Je 2004] Je, J.Y.; Park, P.J.; Kwon, J.Y.; Kim, S.K. A novel angiotensin I converting enzyme inhibitory peptide from Alaska pollack (Theragra chalcogramma) frame protein hydrolysate (2004), J. Agric. Food Chem., 52, 7842-7845.
[Lo 2005] Lo, W.M.; Li-Chan, E.C. Angiotensin I converting enzyme inhibitory peptides from in vitro pepsin-pancreatin digestion of soy protein (2005), J. Agric. Food Chem., 53, 3369-3376.
[Actis-Goretta 2006] Actis-Goretta, L.; Ottaviani, J.I.; Fraga, C.G. Inhibition of angiotensin converting enzyme activity by flavanol-rich foods (2006), J. Agric. Food Chem., 54, 229-234.
[Saiga 2006] Saiga, A.; Okumura, T.; Makihara, T.; Katsuda, S.; Morimatsu, F.; Nishimura, T. Action mechanism of an angiotensin I-converting enzyme inhibitory peptide derived from chicken breast muscle (2006), J. Agric. Food Chem., 54, 942-945.
[Chattopadhyay 2005] Chattopadhyay, S.; Santhamma, K.R.; Sengupta, S.; McCue, B.; Kinter, M.; Sen, G.C.; Sen, I. Calmodulin binds to the cytoplasmic domain of angiotensin-converting enzyme and regulates its phosphorylation and cleavage secretion (2005), J. Biol. Chem., 280, 33847-33855.
[Aoyagi 2006] Aoyagi, Y. An angiotensin-I converting enzyme inhibitor from buckwheat (Fagopyrum esculentum Moench) flour (2006), Phytochemistry, 67, 618-621.
[Hasan 2006] Hasan, F.; Kitagawa, M.; Kumada, Y.; Hashimoto, N.; Shiiba, M.; Katoh, S.; Terashima, M. Production kinetics of angiotensin-I converting enzyme inhibitory peptides from bonito meat in artificial gastric juice (2006), Process Biochem., 41, 505-511.
[Losacco 2007] Losacco, M.; Gallerani, R.; Gobbetti, M.; Minervini, F.; De Leo, F. Production of active angiotensin-I converting enzyme inhibitory peptides derived from bovine beta-casein by recombinant DNA technologies (2007), Biotechnol. J., 2, 1425-1434.
[Huang 2006] Huang, D.; Hou, W.; Chen, H.; Lin, Y. Sweet potato (Ipomoea batatas (L.) Lam. Tainong 57) storage root mucilage exhibited angiotensin converting enzyme inhibitory activity in vitro (2006), Bot. Stud., 47, 397-402.
[de Deus Teixeira 2007] de Deus Teixeira, L.G.; Bersanetti, P.A.; Schreier, S.; Carmona, A.K.; Nakaie, C.R. Analogues containing the paramagnetic amino acid TOAC as substrates for angiotensin I-converting enzyme (2007), FEBS Lett., 581, 2411-2415.
[Braga 2007] Braga, F.C.; Serra, C.P.; Viana, N.S.; Oliveira, A.B.; Cortes, S.F.; Lombardi, J.A. Angiotensin-converting enzyme inhibition by Brazilian plants (2007), Fitoterapia, 78, 353-358.
[Megias 2006] Megias, C.; Pedroche, J.; Yust, M.d.e.l.M.; Alaiz, M.; Giron-Calle, J.; Millan, F.; Vioque, J. Affinity purification of angiotensin converting enzyme inhibitory peptides using immobilized ACE (2006), J. Agric. Food Chem., 54, 7120-7124.
[Rufian-Henares 2007] Rufian-Henares, J.A.; Morales, F.J. Angiotensin-I converting enzyme inhibitory activity of coffee melanoidins (2007), J. Agric. Food Chem., 55, 1480-1485.
[Zhu 2007] Zhu, X.L.; Matsui, T.; Watanabe, K.; Shiraishi, K.; Ueki, T.; Matsumoto, K. Simultaneous determination of Angiotensin I-converting enzyme inhibitory peptides in tryptic casein hydrolysate by high-performance liquid chromatography combined with a replicate heart-cut column-switching technique (2007), J. Agric. Food Chem., 55, 8367-8371.
[Qian 2007] Qian, Z.J.; Je, J.Y.; Kim, S.K. Antihypertensive effect of angiotensin i converting enzyme-inhibitory peptide from hydrolysates of Bigeye tuna dark muscle, Thunnus obesus (2007), J. Agric. Food Chem., 55, 8398-8403.
[Parris 2008] Parris, N.; Moreau, R.A.; Johnston, D.B.; Dickey, L.C.; Aluko, R.E. Angiotensin I converting enzyme-inhibitory peptides from commercial wet- and dry-milled corn germ (2008), J. Agric. Food Chem., 56, 2620-2623.
[Jiang 2007] Jiang, J.; Chen, S.; Ren, F.; Luo, Z.; Zeng, S.S. Yak milk casein as a functional ingredient: preparation and identification of angiotensin-I-converting enzyme inhibitory peptides (2007), J. Dairy Res., 74, 18-25.
[Pyo 2007] Pyo, Y.H.; Lee, T.C. The potential antioxidant capacity and angiotensin I-converting enzyme inhibitory activity of Monascus-fermented soybean extracts: evaluation of Monascus-fermented soybean extracts as multifunctional food additives (2007), J. Food Sci., 72, S218-S223.
[Ramchandran 2008] Ramchandran, L.; Shah, N.P. Proteolytic profiles and angiotensin-I converting enzyme and alpha-glucosidase inhibitory activities of selected lactic acid bacteria (2008), J. Food Sci., 73, M75-M81.
[Koo 2006] Koo, K.; Lee, D.; Kim, J.; Yu, H.; Park, J.; Lee, J. Production and characterization of antihypertensive angiotensin I-converting enzyme inhibitor from Pholiota adiposa (2006), J. Microbiol. Biotechnol., 16, 757-763.
[Hayashi 2007] Hayashi, A.; Kimoto, K. Nicotianamine preferentially inhibits angiotensin I-converting enzyme (2007), J. Nutr. Sci. Vitaminol., 53, 331-336.
[Yu 2006] Yu, Y.; Hu, J.; Miyaguchi, Y.; Bai, X.; Du, Y.; Lin, B. Isolation and characterization of angiotensin I-converting enzyme inhibitory peptides derived from porcine hemoglobin (2006), Peptides, 27, 2950-2956.
[Li 2007] Li, Q.L.; Li, B.G.; Zhang, Y.; Gao, X.P.; Li, C.Q.; Zhang, G.L. Three angiotensin-converting enzyme inhibitors from Rabdosia coetsa (2007), Phytomedicine, 15, 386-388.
[Loizzo 2007] Loizzo, M.R.; Said, A.; Tundis, R.; Rashed, K.; Statti, G.A.; Hufner, A.; Menichini, F. Inhibition of angiotensin converting enzyme (ACE) by flavonoids isolated from Ailanthus excelsa (Roxb) (Simaroubaceae) (2007), Phytother. Res., 21, 32-36.
[Lam 2008] Lam, l.e..H.; Shimamura, T.; Manabe, S.; Ishiyama, M.; Ukeda, H. Assay of angiotensin I-converting enzyme-inhibiting activity based on the detection of 3-hydroxybutyrate with water-soluble tetrazolium salt (2008), Anal. Sci., 24, 1057-1060.
[Wang 2008a] Wang, Y.K.; He, H.L.; Chen, X.L.; Sun, C.Y.; Zhang, Y.Z.; Zhou, B.C. Production of novel angiotensin I-converting enzyme inhibitory peptides by fermentation of marine shrimp Acetes chinensis with Lactobacillus fermentum SM 605 (2008), Appl. Microbiol. Biotechnol., 79, 785-791.
[Wang 2008b] Wang, W.; Shen, S.; Chen, Q.; Tanga, B.; He, G.; Ruan, H.; Das, U.N. Hydrolyzates of silkworm pupae (Bombyx mori) protein is a new source of angiotensin I-converting enzyme inhibitory peptides (ACEIP) (2008), Curr. Pharm. Biotechnol., 9, 307-314.
[Cinq-Mars 2008] Cinq-Mars, C.D.; Hu, C.; Kitts, D.D.; Li-Chan, E.C. Investigations into inhibitor type and mode, simulated gastrointestinal digestion, and cell transport of the angiotensin I-converting enzyme-inhibitory peptides in Pacific hake (Merluccius productus) fillet hydrolysate (2008), J. Agric. Food Chem., 56, 410-419.
[Rizzello 2008] Rizzello, C.G.; Cassone, A.; Di Cagno, R.; Gobbetti, M. Synthesis of angiotensin I-converting enzyme (ACE)-inhibitory peptides and gamma-aminobutyric acid (GABA) during sourdough fermentation by selected lactic acid bacteria (2008), J. Agric. Food Chem., 56, 6936-6943.
[Saiga 2008] Saiga, A.; Iwai, K.; Hayakawa, T.; Takahata, Y.; Kitamura, S.; Nishimura, T.; Morimatsu, F. Angiotensin I-converting enzyme-inhibitory peptides obtained from chicken collagen hydrolysate (2008), J. Agric. Food Chem., 56, 9586-9591.
[Maekinen 2008] Maekinen, S.; Kelloniemi, J.; Pihlanto, A.; Maekinen, K.; Korhonen, H.; Hopia, A.; Valkonen, J.P. Inhibition of angiotensin converting enzyme I caused by autolysis of potato proteins by enzymatic activities confined to different parts of the potato tuber (2008), J. Agric. Food Chem., 56, 9875-9883.
[Wu 2008] Wu, J.; Muir, A.D. Isoflavone content and its potential contribution to the antihypertensive activity in soybean angiotensin I converting enzyme inhibitory peptides (2008), J. Agric. Food Chem., 56, 9899-9904.
[Majumder 2009] Majumder, K.; Wu, J. Angiotensin I converting enzyme inhibitory peptides from simulated in vitro gastrointestinal digestion of cooked eggs (2009), J. Agric. Food Chem., 57, 471-477.
[Hyun 2009] Hyun, S.K.; Lee, H.; Kang, S.S.; Chung, H.Y.; Choi, J.S. Inhibitory activities of Cassia tora and its anthraquinone constituents on angiotensin-converting enzyme (2009), Phytother. Res., 23, 178-184.
[Pentzien 2008] Pentzien, A.K.; Meisel, H. Transepithelial transport and stability in blood serum of angiotensin-I-converting enzyme inhibitory dipeptides (2008), Z. Naturforsch. C, 63, 451-459.
[Geng 2010] Geng, F.; He, Y.; Yang, L.; Wang, Z. A rapid assay for angiotensin-converting enzyme activity using ultra-performance liquid chromatography-mass spectrometry (2010), Biomed. Chromatogr., 24, 312-317.
[Bonesi 2010] Bonesi, M.; Loizzo, M.R.; Statti, G.A.; Michel, S.; Tillequin, F.; Menichini, F. The synthesis and angiotensin converting enzyme (ACE) inhibitory activity of chalcones and their pyrazole derivatives (2010), Bioorg. Med. Chem. Lett., 20, 1990-1993.
[Lee 2009] Lee, J.K.; Hong, S.; Jeon, J.K.; Kim, S.K.; Byun, H.G. Purification and characterization of angiotensin I converting enzyme inhibitory peptides from the rotifer, Brachionus rotundiformis (2009), Biores. Technol., 100, 5255-5259.
[Wu 2009] Wu, J.; Aluko, R.E.; Muir, A.D. Production of angiotensin I-converting enzyme inhibitory peptides from defatted canola meal (2009), Biores. Technol., 100, 5283-5287.
[Fida 2009] Fida, H.M.; Kumada, Y.; Terashima, M.; Katsuda, T.; Katoh, S. Tandem multimer expression of angiotensin I-converting enzyme inhibitory peptide in Escherichia coli (2009), Biotechnol. J., 4, 1345-1356.
[An 2010] An, J.J.; Zhou, J.L.; Li, H.J.; Jiang, Y.; Li, P. Puqienine E: an angiotensin converting enzyme inhibitory steroidal alkaloid from Fritillaria puqiensis (2010), Fitoterapia, 81, 149-152.
[Guang 2009a] Guang, C.; Phillips, R.D. Purification, activity and sequence of angiotensin I converting enzyme inhibitory peptide from alcalase hydrolysate of peanut flour (2009), J. Agric. Food Chem., 57, 10102-10106.
[Cheung 2009] Cheung, I.W.; Nakayama, S.; Hsu, M.N.; Samaranayaka, A.G.; Li-Chan, E.C. Angiotensin-I converting enzyme inhibitory activity of hydrolysates from oat (Avena sativa) proteins by in silico and in vitro analyses (2009), J. Agric. Food Chem., 57, 9234-9242.
[Kwon 2010] Kwon, E.K.; Lee, D.Y.; Lee, H.; Kim, D.O.; Baek, N.I.; Kim, Y.E.; Kim, H.Y. Flavonoids from the buds of Rosa damascena inhibit the activity of 3-hydroxy-3-methylglutaryl-coenzyme a reductase and angiotensin I-converting enzyme (2010), J. Agric. Food Chem., 58, 882-886.
[Ojeda 2010] Ojeda, D.; Jimenez-Ferrer, E.; Zamilpa, A.; Herrera-Arellano, A.; Tortoriello, J.; Alvarez, L. Inhibition of angiotensin convertin enzyme (ACE) activity by the anthocyanins delphinidin- and cyanidin-3-O-sambubiosides from Hibiscus sabdariffa (2010), J. Ethnopharmacol., 127, 7-10.
[Sharma 2010] Sharma, A.; Bettis, D.I.; Cowden, J.W.; Mohan, R.R. Localization of angiotensin converting enzyme in rabbit cornea and its role in controlling corneal angiogenesis in vivo (2010), Mol. Vis., 16, 720-728.
[Geng 2009] Geng, F.; Yang, L.; Chou, G.; Wang, Z. Bioguided isolation of angiotensin-converting enzyme inhibitors from the seeds of Plantago asiatica L (2009), Phytother. Res., 24, 1088-1094.
[Lam 2009] Lam, l.e..H.; Shimamura, T.; Ishiyama, M.; Ukeda, H. Flow injection analysis of angiotensin I-converting enzyme inhibitory activity with enzymatic reactors (2009), Talanta, 79, 1130-1134.
[Al Shukor 2013] Al Shukor, N.; Van Camp, J.; Gonzales, G.B.; Staljanssens, D.; Struijs, K.; Zotti, M.J.; Raes, K.; Smagghe, G. Angiotensin-converting enzyme inhibitory effects by plant phenolic compounds: a study of structure activity relationships (2013), J. Agric. Food Chem., 61, 11832-11839.
[Fu 2017] Fu, Y.; Alashi, A.M.; Young, J.F.; Therkildsen, M.; Aluko, R.E. Enzyme inhibition kinetics and molecular interactions of patatin peptides with angiotensin I-converting enzyme and renin (2017), Int. J. Biol. Macromol., 101, 207-213 .